Curated chemical-gene interactions, Comparative Toxicogenomics Database (part 3 of 8)
Organism: Mus musculus

- [Dietary Fats co-treated with the compound co-treated with Dietary Sucrose co-treated with Fructose co-treated with Ethanol] results in increased expression of CYP2E1 protein (PMID 37271273)
- [Dietary Fats co-treated with the compound co-treated with Dietary Sucrose co-treated with Fructose] results in increased expression of CYP2E1 mRNA (PMID 37271273)
- [lard co-treated with the compound co-treated with Dietary Sucrose co-treated with Fructose co-treated with Glucose co-treated with 2,4-Dichlorophenoxyacetic Acid] results in decreased expression of CYP2J15-PS mRNA (PMID 37567420)
- the compound deficiency inhibits the reaction [PPARGC1A protein binds to CYP3A11 promoter] (PMID 20926756)
- [lard co-treated with the compound co-treated with Dietary Sucrose co-treated with Fructose co-treated with Glucose] results in increased expression of CYP3A13 mRNA (PMID 37567420)
- [lard co-treated with the compound co-treated with Dietary Sucrose co-treated with Fructose co-treated with Glucose co-treated with Herbicides] results in increased expression of CYP4A12A mRNA (PMID 37567420)
- [lard co-treated with the compound co-treated with Dietary Sucrose co-treated with Fructose co-treated with Glucose co-treated with 2,4-Dichlorophenoxyacetic Acid] results in increased expression of CYP4A14 mRNA (PMID 37567420)
- [lard co-treated with the compound co-treated with Dietary Sucrose co-treated with Fructose co-treated with Glucose co-treated with Herbicides] results in increased expression of CYP7B1 mRNA (PMID 37567420)
- [lard co-treated with the compound co-treated with Dietary Sucrose co-treated with Fructose co-treated with Glucose] results in decreased expression of CYP7B1 mRNA (PMID 37567420)
- [lard co-treated with the compound co-treated with Dietary Sucrose co-treated with Fructose co-treated with Glucose co-treated with Herbicides] results in decreased expression of CYSRT1 mRNA (PMID 37567420)
- [lard co-treated with the compound co-treated with Dietary Sucrose co-treated with Fructose co-treated with Glucose co-treated with 2,4-Dichlorophenoxyacetic Acid] results in decreased expression of D5ERTD605E mRNA (PMID 37567420)
- [lard co-treated with the compound co-treated with Dietary Sucrose co-treated with Fructose co-treated with Glucose co-treated with Herbicides] results in decreased expression of DALIR mRNA (PMID 37567420)
- [lard co-treated with the compound co-treated with Dietary Sucrose co-treated with Fructose co-treated with Glucose co-treated with 2,4-Dichlorophenoxyacetic Acid] results in decreased expression of DBP mRNA (PMID 37567420)
- [lard co-treated with the compound co-treated with Dietary Sucrose co-treated with Fructose co-treated with Glucose] results in increased expression of DBP mRNA (PMID 37567420)
- [lard co-treated with the compound co-treated with Dietary Sucrose co-treated with Fructose co-treated with Glucose] results in increased expression of DCLK1 mRNA (PMID 37567420)
- [lard co-treated with the compound co-treated with Dietary Sucrose co-treated with Fructose co-treated with Glucose] results in decreased expression of DDIAS mRNA (PMID 37567420)
- [lard co-treated with the compound co-treated with Dietary Sucrose co-treated with Fructose co-treated with Glucose co-treated with Glyphosate] results in increased expression of DEFB19 mRNA (PMID 37567420)
- [lard co-treated with the compound co-treated with Dietary Sucrose co-treated with Fructose co-treated with Glucose co-treated with Herbicides] results in increased expression of DEPP1 mRNA (PMID 37567420)
- [lard co-treated with the compound co-treated with Dietary Sucrose co-treated with Fructose co-treated with Glucose] results in increased expression of DERL3 mRNA (PMID 37567420)
- [lard co-treated with the compound co-treated with Dietary Sucrose co-treated with Fructose co-treated with Glucose co-treated with Herbicides] results in decreased expression of DEUP1 mRNA (PMID 37567420)
- [lard co-treated with the compound co-treated with Dietary Sucrose co-treated with Fructose co-treated with Glucose] results in increased expression of DEUP1 mRNA (PMID 37567420)
- [lard co-treated with the compound co-treated with Dietary Sucrose co-treated with Fructose co-treated with Glucose] results in increased expression of DHRS9 mRNA (PMID 37567420)
- [lard co-treated with the compound co-treated with Dietary Sucrose co-treated with Fructose co-treated with Glucose co-treated with Glyphosate] results in increased expression of DHX58 mRNA (PMID 37567420)
- [lard co-treated with the compound co-treated with Dietary Sucrose co-treated with Fructose co-treated with Glucose] results in increased expression of DIAPH3 mRNA (PMID 37567420)
- [lard co-treated with the compound co-treated with Dietary Sucrose co-treated with Fructose co-treated with Glucose co-treated with Glyphosate] results in decreased expression of DIRAS2 mRNA (PMID 37567420)
- [lard co-treated with the compound co-treated with Dietary Sucrose co-treated with Fructose co-treated with Glucose co-treated with Herbicides] results in increased expression of DISC1 mRNA (PMID 37567420)
- [lard co-treated with the compound co-treated with Dietary Sucrose co-treated with Fructose co-treated with Glucose] results in decreased expression of DISC1 mRNA (PMID 37567420)
- [lard co-treated with the compound co-treated with Dietary Sucrose co-treated with Fructose co-treated with Glucose co-treated with Herbicides] results in increased expression of DLK1 mRNA (PMID 37567420)
- [lard co-treated with the compound co-treated with Dietary Sucrose co-treated with Fructose co-treated with Glucose co-treated with Glyphosate] results in increased expression of DNASE1L3 mRNA (PMID 37567420)
- [lard co-treated with the compound co-treated with Dietary Sucrose co-treated with Fructose co-treated with Glucose co-treated with 2,4-Dichlorophenoxyacetic Acid] results in decreased expression of DOK7 mRNA (PMID 37567420)
- [Dietary Fats co-treated with the compound co-treated with Dietary Sucrose co-treated with Fructose co-treated with Ethanol] results in increased expression of DPP4 mRNA (PMID 37271273)
- [Dietary Fats co-treated with the compound co-treated with Dietary Sucrose co-treated with Fructose co-treated with Ethanol] results in increased expression of DPP4 protein (PMID 37271273)
- [Dietary Fats co-treated with the compound co-treated with Dietary Sucrose co-treated with Fructose] results in increased expression of DPP4 mRNA (PMID 37271273)
- [lard co-treated with the compound co-treated with Dietary Sucrose co-treated with Fructose co-treated with Glucose co-treated with Glyphosate] results in decreased expression of DPP6 mRNA (PMID 37567420)
- [lard co-treated with the compound co-treated with Dietary Sucrose co-treated with Fructose co-treated with Glucose] results in decreased expression of DSCAML1 mRNA (PMID 37567420)
- [lard co-treated with the compound co-treated with Dietary Sucrose co-treated with Fructose co-treated with Glucose co-treated with 2,4-Dichlorophenoxyacetic Acid] results in increased expression of DUSP5 mRNA (PMID 37567420)
- [lard co-treated with the compound co-treated with Dietary Sucrose co-treated with Fructose co-treated with Glucose] results in increased expression of EDARADD mRNA (PMID 37567420)
- [lard co-treated with the compound co-treated with Dietary Sucrose co-treated with Fructose co-treated with Glucose co-treated with Glyphosate] results in decreased expression of EFHC1 mRNA (PMID 37567420)
- [lard co-treated with the compound co-treated with Dietary Sucrose co-treated with Fructose co-treated with Glucose co-treated with Herbicides] results in increased expression of EGR1 mRNA (PMID 37567420)
- [lard co-treated with the compound co-treated with Dietary Sucrose co-treated with Fructose co-treated with Glucose] results in increased expression of EGR2 mRNA (PMID 37567420)
- [lard co-treated with the compound co-treated with Dietary Sucrose co-treated with Fructose co-treated with Glucose] results in decreased expression of EHHADH mRNA (PMID 37567420)
- [lard co-treated with the compound co-treated with Dietary Sucrose co-treated with Fructose co-treated with Glucose co-treated with Herbicides] results in decreased expression of EMC1 mRNA (PMID 37567420)
- [lard co-treated with the compound co-treated with Dietary Sucrose co-treated with Fructose co-treated with Glucose] results in decreased expression of ENKUR mRNA (PMID 37567420)
- [lard co-treated with the compound co-treated with Dietary Sucrose co-treated with Fructose co-treated with Glucose] results in decreased expression of ENTPD4 mRNA (PMID 37567420)
- [lard co-treated with the compound co-treated with Dietary Sucrose co-treated with Fructose co-treated with Glucose] results in decreased expression of EPB42 mRNA (PMID 37567420)
- [lard co-treated with the compound co-treated with Dietary Sucrose co-treated with Fructose co-treated with Glucose] results in decreased expression of EPOP mRNA (PMID 37567420)
- [lard co-treated with the compound co-treated with Dietary Sucrose co-treated with Fructose co-treated with Glucose] results in increased expression of EPPK1 mRNA (PMID 37567420)
- [lard co-treated with the compound co-treated with Dietary Sucrose co-treated with Fructose co-treated with Glucose co-treated with Glyphosate] results in increased expression of EPSTI1 mRNA (PMID 37567420)
- [lard co-treated with the compound co-treated with Dietary Sucrose co-treated with Fructose co-treated with Glucose] results in decreased expression of ERN2 mRNA (PMID 37567420)
- [lard co-treated with the compound co-treated with Dietary Sucrose co-treated with Fructose co-treated with Glucose co-treated with Glyphosate] results in increased expression of F13A1 mRNA (PMID 37567420)
- the compound results in increased expression of [F2 protein binds to SERPINC1 protein] (PMID 16961586)
- [PPARA protein affects the susceptibility to the compound] which affects the expression of F3 mRNA (PMID 30341732)
- [PPARA protein affects the susceptibility to the compound] which affects the expression of F3 protein (PMID 30341732)
- [lard co-treated with the compound co-treated with Dietary Sucrose co-treated with Fructose co-treated with Glucose] results in increased expression of F7 mRNA (PMID 37567420)
- [lard co-treated with the compound co-treated with Dietary Sucrose co-treated with Fructose co-treated with Glucose co-treated with Glyphosate] results in increased expression of FAM136B-PS mRNA (PMID 37567420)
- [lard co-treated with the compound co-treated with Dietary Sucrose co-treated with Fructose co-treated with Glucose] results in decreased expression of FAM136B-PS mRNA (PMID 37567420)
- [lard co-treated with the compound co-treated with Dietary Sucrose co-treated with Fructose co-treated with Glucose co-treated with 2,4-Dichlorophenoxyacetic Acid] results in increased expression of FAM163A mRNA (PMID 37567420)
- [lard co-treated with the compound co-treated with Dietary Sucrose co-treated with Fructose co-treated with Glucose] results in increased expression of FAM163B mRNA (PMID 37567420)
- [lard co-treated with the compound co-treated with Dietary Sucrose co-treated with Fructose co-treated with Glucose] results in increased expression of FAM167A mRNA (PMID 37567420)
- [lard co-treated with the compound co-treated with Dietary Sucrose co-treated with Fructose co-treated with Glucose co-treated with Herbicides] results in increased expression of FAM178B mRNA (PMID 37567420)
- [lard co-treated with the compound co-treated with Dietary Sucrose co-treated with Fructose co-treated with Glucose co-treated with Glyphosate] results in increased expression of FASL mRNA (PMID 37567420)
- [lard co-treated with the compound co-treated with Dietary Sucrose co-treated with Fructose co-treated with Glucose co-treated with Glyphosate] results in decreased expression of FAT3 mRNA (PMID 37567420)
- [lard co-treated with the compound co-treated with Dietary Sucrose co-treated with Fructose co-treated with Glucose] results in increased expression of FAT3 mRNA (PMID 37567420)
- [lard co-treated with the compound co-treated with Dietary Sucrose co-treated with Fructose co-treated with Glucose] results in increased expression of FAXC mRNA (PMID 37567420)
- [lard co-treated with the compound co-treated with Dietary Sucrose co-treated with Fructose co-treated with Glucose] results in decreased expression of FBXO47 mRNA (PMID 37567420)
- [lard co-treated with the compound co-treated with Dietary Sucrose co-treated with Fructose co-treated with Glucose co-treated with 2,4-Dichlorophenoxyacetic Acid] results in increased expression of FBXO48 mRNA (PMID 37567420)
- [lard co-treated with the compound co-treated with Dietary Sucrose co-treated with Fructose co-treated with Glucose] results in decreased expression of FBXO48 mRNA (PMID 37567420)
- [lard co-treated with the compound co-treated with Dietary Sucrose co-treated with Fructose co-treated with Glucose co-treated with Glyphosate] results in increased expression of FCGR4 mRNA (PMID 37567420)
- [lard co-treated with the compound co-treated with Dietary Sucrose co-treated with Fructose co-treated with Glucose] results in decreased expression of FCRLB mRNA (PMID 37567420)
- [lard co-treated with the compound co-treated with Dietary Sucrose co-treated with Fructose co-treated with Glucose co-treated with Herbicides] results in decreased expression of FEN1 mRNA (PMID 37567420)
- [lard co-treated with the compound co-treated with Dietary Sucrose co-treated with Fructose co-treated with Glucose co-treated with 2,4-Dichlorophenoxyacetic Acid] results in decreased expression of FENDRR mRNA (PMID 37567420)
- [lard co-treated with the compound co-treated with Dietary Sucrose co-treated with Fructose co-treated with Glucose co-treated with 2,4-Dichlorophenoxyacetic Acid] results in increased expression of FFAR3 mRNA (PMID 37567420)
- [lard co-treated with the compound co-treated with Dietary Sucrose co-treated with Fructose co-treated with Glucose] results in decreased expression of FFAR3 mRNA (PMID 37567420)
- FGFR4 protein affects the metabolism of and affects the abundance of the compound (PMID 10809780)
- [lard co-treated with the compound co-treated with Dietary Sucrose co-treated with Fructose co-treated with Glucose] results in increased expression of FGG mRNA (PMID 37567420)
- [lard co-treated with the compound co-treated with Dietary Sucrose co-treated with Fructose co-treated with Glucose co-treated with 2,4-Dichlorophenoxyacetic Acid] results in decreased expression of FHAD1 mRNA (PMID 37567420)
- [lard co-treated with the compound co-treated with Dietary Sucrose co-treated with Fructose co-treated with Glucose co-treated with 2,4-Dichlorophenoxyacetic Acid] results in decreased expression of FLG mRNA (PMID 37567420)
- [lard co-treated with the compound co-treated with Dietary Sucrose co-treated with Fructose co-treated with Glucose] results in decreased expression of FMO3 mRNA (PMID 37567420)
- [lard co-treated with the compound co-treated with Dietary Sucrose co-treated with Fructose co-treated with Glucose co-treated with Herbicides] results in increased expression of FOXA3 mRNA (PMID 37567420)
- [lard co-treated with the compound co-treated with Dietary Sucrose co-treated with Fructose co-treated with Glucose] results in increased expression of FOXF2 mRNA (PMID 37567420)
- [lard co-treated with the compound co-treated with Dietary Sucrose co-treated with Fructose co-treated with Glucose] results in increased expression of FRMD3 mRNA (PMID 37567420)
- [lard co-treated with the compound co-treated with Dietary Sucrose co-treated with Fructose co-treated with Glucose] results in decreased expression of FRMPD3 mRNA (PMID 37567420)
- [lard co-treated with the compound co-treated with Dietary Sucrose co-treated with Fructose co-treated with Glucose co-treated with Glyphosate] results in decreased expression of FSBP mRNA (PMID 37567420)
- [lard co-treated with the compound co-treated with Dietary Sucrose co-treated with Fructose co-treated with Glucose co-treated with Herbicides] results in increased expression of FSIP1 mRNA (PMID 37567420)
- [lard co-treated with the compound co-treated with Dietary Sucrose co-treated with Fructose co-treated with Glucose] results in decreased expression of FUT1 mRNA (PMID 37567420)
- [lard co-treated with the compound co-treated with Dietary Sucrose co-treated with Fructose co-treated with Glucose co-treated with Glyphosate] results in decreased expression of FUT2 mRNA (PMID 37567420)
- [lard co-treated with the compound co-treated with Dietary Sucrose co-treated with Fructose co-treated with Glucose] results in increased expression of FUT2 mRNA (PMID 37567420)
- [lard co-treated with the compound co-treated with Dietary Sucrose co-treated with Fructose co-treated with Glucose] results in decreased expression of GABBR2 mRNA (PMID 37567420)
- [lard co-treated with the compound co-treated with Dietary Sucrose co-treated with Fructose co-treated with Glucose] results in increased expression of GABRP mRNA (PMID 37567420)
- [lard co-treated with the compound co-treated with Dietary Sucrose co-treated with Fructose co-treated with Glucose] results in decreased expression of GABRQ mRNA (PMID 37567420)
- PPARA protein affects the reaction [the compound results in decreased expression of GAL3ST1 mRNA] (PMID 30341732)
- PPARA protein affects the reaction [the compound results in decreased expression of GAL3ST1 protein] (PMID 30341732)
- [lard co-treated with the compound co-treated with Dietary Sucrose co-treated with Fructose co-treated with Glucose co-treated with 2,4-Dichlorophenoxyacetic Acid] results in decreased expression of GALNT16 mRNA (PMID 37567420)
- [lard co-treated with the compound co-treated with Dietary Sucrose co-treated with Fructose co-treated with Glucose co-treated with 2,4-Dichlorophenoxyacetic Acid] results in increased expression of GALNT2 mRNA (PMID 37567420)
- [lard co-treated with the compound co-treated with Dietary Sucrose co-treated with Fructose co-treated with Glucose co-treated with Glyphosate] results in increased expression of GALNT6 mRNA (PMID 37567420)
- [lard co-treated with the compound co-treated with Dietary Sucrose co-treated with Fructose co-treated with Glucose] results in increased expression of GAPDH mRNA (PMID 37567420)
- [lard co-treated with the compound co-treated with Dietary Sucrose co-treated with Fructose co-treated with Glucose co-treated with Glyphosate] results in increased expression of GBP2 mRNA (PMID 37567420)
- [lard co-treated with the compound co-treated with Dietary Sucrose co-treated with Fructose co-treated with Glucose co-treated with Glyphosate] results in increased expression of GBP3 mRNA (PMID 37567420)
- [lard co-treated with the compound co-treated with Dietary Sucrose co-treated with Fructose co-treated with Glucose co-treated with Glyphosate] results in increased expression of GBP4 mRNA (PMID 37567420)
- [lard co-treated with the compound co-treated with Dietary Sucrose co-treated with Fructose co-treated with Glucose co-treated with Glyphosate] results in increased expression of GBP7 mRNA (PMID 37567420)
- [lard co-treated with the compound co-treated with Dietary Sucrose co-treated with Fructose co-treated with Glucose co-treated with Glyphosate] results in increased expression of GBP8 mRNA (PMID 37567420)
- [lard co-treated with the compound co-treated with Dietary Sucrose co-treated with Fructose co-treated with Glucose] results in increased expression of GC mRNA (PMID 37567420)
- [lard co-treated with the compound co-treated with Dietary Sucrose co-treated with Fructose co-treated with Glucose co-treated with Herbicides] results in increased expression of GCK mRNA (PMID 37567420)
- [the compound co-treated with Sodium Cholate] results in increased expression of GCLC protein (PMID 27394961)
- MET gene mutant form inhibits the reaction [[the compound co-treated with Sodium Cholate] results in increased expression of GCLC protein] (PMID 27394961)
- [lard co-treated with the compound co-treated with Dietary Sucrose co-treated with Fructose co-treated with Glucose co-treated with 2,4-Dichlorophenoxyacetic Acid] results in increased expression of GCSAM mRNA (PMID 37567420)
- [lard co-treated with the compound co-treated with Dietary Sucrose co-treated with Fructose co-treated with Glucose co-treated with Glyphosate] results in increased expression of GDAP1L1 mRNA (PMID 37567420)
- [lard co-treated with the compound co-treated with Dietary Sucrose co-treated with Fructose co-treated with Glucose] results in decreased expression of GDF7 mRNA (PMID 37567420)
- [lard co-treated with the compound co-treated with Dietary Sucrose co-treated with Fructose co-treated with Glucose] results in decreased expression of GHRHR mRNA (PMID 37567420)
- [lard co-treated with the compound co-treated with Dietary Sucrose co-treated with Fructose co-treated with Glucose co-treated with Glyphosate] results in increased expression of GIMAP3 mRNA (PMID 37567420)
- [lard co-treated with the compound co-treated with Dietary Sucrose co-treated with Fructose co-treated with Glucose co-treated with 2,4-Dichlorophenoxyacetic Acid] results in decreased expression of GLI2 mRNA (PMID 37567420)
- [lard co-treated with the compound co-treated with Dietary Sucrose co-treated with Fructose co-treated with Glucose co-treated with Glyphosate] results in increased expression of GLIPR1 mRNA (PMID 37567420)
- [lard co-treated with the compound co-treated with Dietary Sucrose co-treated with Fructose co-treated with Glucose co-treated with Glyphosate] results in decreased expression of GLT8D2 mRNA (PMID 37567420)
- [lard co-treated with the compound co-treated with Dietary Sucrose co-treated with Fructose co-treated with Glucose co-treated with 2,4-Dichlorophenoxyacetic Acid] results in increased expression of GNA15 mRNA (PMID 37567420)
- [lard co-treated with the compound co-treated with Dietary Sucrose co-treated with Fructose co-treated with Glucose] results in decreased expression of GNAT2 mRNA (PMID 37567420)
- [lard co-treated with the compound co-treated with Dietary Sucrose co-treated with Fructose co-treated with Glucose co-treated with 2,4-Dichlorophenoxyacetic Acid] results in decreased expression of GOLT1A mRNA (PMID 37567420)
- [lard co-treated with the compound co-treated with Dietary Sucrose co-treated with Fructose co-treated with Glucose co-treated with 2,4-Dichlorophenoxyacetic Acid] results in decreased expression of GP5 mRNA (PMID 37567420)
- [lard co-treated with the compound co-treated with Dietary Sucrose co-treated with Fructose co-treated with Glucose co-treated with 2,4-Dichlorophenoxyacetic Acid] results in increased expression of GP6 mRNA (PMID 37567420)
- [lard co-treated with the compound co-treated with Dietary Sucrose co-treated with Fructose co-treated with Glucose] results in decreased expression of GP9 mRNA (PMID 37567420)
- [lard co-treated with the compound co-treated with Dietary Sucrose co-treated with Fructose co-treated with Glucose co-treated with Herbicides] results in decreased expression of GPC5 mRNA (PMID 37567420)
- [lard co-treated with the compound co-treated with Dietary Sucrose co-treated with Fructose co-treated with Glucose co-treated with Herbicides] results in decreased expression of GPHA2 mRNA (PMID 37567420)
- [lard co-treated with the compound co-treated with Dietary Sucrose co-treated with Fructose co-treated with Glucose] results in increased expression of GPNMB mRNA (PMID 37567420)
- [lard co-treated with the compound co-treated with Dietary Sucrose co-treated with Fructose co-treated with Glucose co-treated with 2,4-Dichlorophenoxyacetic Acid] results in decreased expression of GPR151 mRNA (PMID 37567420)
- [lard co-treated with the compound co-treated with Dietary Sucrose co-treated with Fructose co-treated with Glucose co-treated with 2,4-Dichlorophenoxyacetic Acid] results in increased expression of GPR171 mRNA (PMID 37567420)
- [Dietary Fats co-treated with the compound] results in decreased expression of GPR18 protein (PMID 34601004)
- [Dietary Fats co-treated with the compound] results in increased expression of GPR18 mRNA (PMID 34601004)
- [lard co-treated with the compound co-treated with Dietary Sucrose co-treated with Fructose co-treated with Glucose] results in decreased expression of GPR85 mRNA (PMID 37567420)
- [lard co-treated with the compound co-treated with Dietary Sucrose co-treated with Fructose co-treated with Glucose] results in decreased expression of GPR87 mRNA (PMID 37567420)
- [lard co-treated with the compound co-treated with Dietary Sucrose co-treated with Fructose co-treated with Glucose co-treated with Glyphosate] results in decreased expression of GPRIN1 mRNA (PMID 37567420)
- [the compound co-treated with Dietary Fats] results in increased activity of GPT protein (PMID 32923658)
- [Dietary Fats co-treated with the compound co-treated with Dietary Sucrose co-treated with Fructose co-treated with Ethanol] results in increased expression of GPT protein (PMID 37271273)
- [Dietary Fats co-treated with the compound co-treated with Dietary Sucrose co-treated with Fructose] results in increased expression of GPT protein (PMID 37271273)
- Plant Extracts affects the reaction [[the compound co-treated with Dietary Fats] results in increased activity of GPT protein] (PMID 32923658)
- [PPARA protein affects the susceptibility to the compound] which affects the expression of GPT protein (PMID 30341732)
- [lard co-treated with the compound co-treated with Dietary Sucrose co-treated with Fructose co-treated with Glucose co-treated with Glyphosate] results in increased expression of GRAP2 mRNA (PMID 37567420)
- [lard co-treated with the compound co-treated with Dietary Sucrose co-treated with Fructose co-treated with Glucose] results in increased expression of GREM1 mRNA (PMID 37567420)
- [lard co-treated with the compound co-treated with Dietary Sucrose co-treated with Fructose co-treated with Glucose co-treated with Glyphosate] results in decreased expression of GREM2 mRNA (PMID 37567420)
- [lard co-treated with the compound co-treated with Dietary Sucrose co-treated with Fructose co-treated with Glucose co-treated with 2,4-Dichlorophenoxyacetic Acid] results in decreased expression of GSSOS1 mRNA (PMID 37567420)
- [lard co-treated with the compound co-treated with Dietary Sucrose co-treated with Fructose co-treated with Glucose] results in decreased expression of GSSOS2 mRNA (PMID 37567420)
- [lard co-treated with the compound co-treated with Dietary Sucrose co-treated with Fructose co-treated with Glucose co-treated with 2,4-Dichlorophenoxyacetic Acid] results in decreased expression of GUCY2E mRNA (PMID 37567420)
- [lard co-treated with the compound co-treated with Dietary Sucrose co-treated with Fructose co-treated with Glucose co-treated with Glyphosate] results in increased expression of GVIN1 mRNA (PMID 37567420)
- [lard co-treated with the compound co-treated with Dietary Sucrose co-treated with Fructose co-treated with Glucose co-treated with Glyphosate] results in increased expression of GZMB mRNA (PMID 37567420)
- [lard co-treated with the compound co-treated with Dietary Sucrose co-treated with Fructose co-treated with Glucose co-treated with Glyphosate] results in increased expression of H2-AB1 mRNA (PMID 37567420)
- [Dietary Fats co-treated with the compound co-treated with Dietary Sucrose co-treated with Fructose co-treated with Ethanol] results in increased expression of H2AX mRNA (PMID 37271273)
- [Dietary Fats co-treated with the compound co-treated with Dietary Sucrose co-treated with Fructose] results in increased expression of H2AX mRNA (PMID 37271273)
- [lard co-treated with the compound co-treated with Dietary Sucrose co-treated with Fructose co-treated with Glucose co-treated with Glyphosate] results in increased expression of H2-DMA mRNA (PMID 37567420)
- [lard co-treated with the compound co-treated with Dietary Sucrose co-treated with Fructose co-treated with Glucose co-treated with Glyphosate] results in increased expression of H2-DMB1 mRNA (PMID 37567420)
- [lard co-treated with the compound co-treated with Dietary Sucrose co-treated with Fructose co-treated with Glucose co-treated with Glyphosate] results in increased expression of H2-K1 mRNA (PMID 37567420)
- [lard co-treated with the compound co-treated with Dietary Sucrose co-treated with Fructose co-treated with Glucose co-treated with Glyphosate] results in increased expression of H2-M2 mRNA (PMID 37567420)

Compound: Cholesterol, Dietary (MeSH D002791)
